Hydrogen sulfide biosynthesis in Yersinia pestis bv. Antiqua (strain Nepal516)

Class: Sulfur metabolism

Sub-pathway: sulfite from sulfate
Step 1 of 3: Sulfate adenylyltransferase subunit 2, gene cysD (YPN_0727), UniProt Q1CLS1, EC 2.7.7.4
  sulfate + ATP + H(+) = adenosine 5'-phosphosulfate + diphosphate [RHEA:18133]
  Evidence for the pathway: by sequence model

Sub-pathway: hydrogen sulfide from sulfite (NADPH route)
Step 1 of 1: Sulfite reductase [NADPH] hemoprotein beta-component, gene cysI (YPN_0721), UniProt Q1CLS7, EC 1.8.1.2
  hydrogen sulfide + 3 NADP(+) + 3 H2O = sulfite + 3 NADPH + 4 H(+) [RHEA:13801]
  Cofactors: siroheme, [4Fe-4S] cluster
  Function: Component of the sulfite reductase complex that catalyzes the 6-electron reduction of sulfite to sulfide. This is one of several activities required for the biosynthesis of L-cysteine from sulfate.
  Evidence for the pathway: by sequence model
Step 1 of 1: Sulfite reductase [NADPH] flavoprotein alpha-component, gene cysJ (YPN_0720), UniProt Q1CLS8, EC 1.8.1.2
  hydrogen sulfide + 3 NADP(+) + 3 H2O = sulfite + 3 NADPH + 4 H(+) [RHEA:13801]
  Cofactors: FAD, FMN
  Evidence for the pathway: by sequence model
